AMF1 (SGD:S000005905)
Organism: Saccharomyces cerevisiae S288C
Type: Gene Ontology causal activity model

Annotated activities:
- AMF1 has ammonium channel activity [direct assay: PMID 24707045]
- AMF1 acts in ammonium transmembrane transport [genetic interaction: PMID 24707045]
Other statements:
- AMF1 (located in cell periphery) [high throughput direct assay: PMID 26928762]
- AMF1 (located in plasma membrane) [direct assay: PMID 24707045]